NrdR regulon
Jonesia denitrificans DSM 20603, RegPrecise 3

Biological process: Deoxyribonucleotide biosynthesis
Effector: Deoxyribonucleotides
Regulator family: NrdR
Regulator locus tag: Jden_1056
Regulog: NrdR - Micrococcineae
Regulator type: Transcription factor
Regulation mode: repressor
Size: 3 genes in 1 operons
Method: comparative genomics reconstruction; positions are relative to the first gene's start codon

Regulated operons:
Operon nrdH-nrdE-nrdF
  Sites: ACGCTAGGTATTGTGG at -202 (score 3.9); ACACTAGGTATAGTGG at -171 (score 4.7)
  nrdH (Jden_1753): Glutaredoxin-like protein NrdH, required for reduction of Ribonucleotide reductase class Ib
  nrdE (Jden_1752): Ribonucleotide reductase of class Ib (aerobic), alpha subunit (EC 1.17.4.1)
  nrdF (Jden_1751): Ribonucleotide reductase of class Ib (aerobic), beta subunit (EC 1.17.4.1)
